Pathways for carbohydrate catabolism
Modeling biochemical pathways in the gene ontology. David P. Hill, et al. Database (Oxford). 2016;2016:baw126. PMC5009323, F2

Pathways for carbohydrate catabolism. (a) Three evolutionarily old and interrelated processes, the Entner-Doudoroff pathway (blue), glycolysis (red) and the pentose phosphate pathway (blue) convert carbohydrates to pyruvate, yielding both energy as ATP and reducing equivalents, and pyruvate and other small molecules that can be further catabolized or consumed as biosynthetic intermediates. The very well conserved core pathway of glycolysis is highlighted with intense red shading. (b) The molecules and reactions that make up canonical glycolysis, the conversion of glucose to pyruvate, are shown in red. Reactions found in diverse taxa that bring other carbohydrates into this process are shown in black, as are three examples of fermentation of pyruvate and its oxidative decarboxylation to acetyl-CoA, at the bottom of the diagram. Boxes distinguish carbohydrate substrates that a mammal typically recovers from the environment (green) from ones synthesized internally (blue). The black outline identifies the core group of molecules and reactions shared by all glycolytic pathways, which differentiate them from other metabolic processes. (c) The kinds and components of glycolytic catabolism can be represented as an ontology. Glycolytic pathways (processes) are related to a core glycolytic process by is_a relationships (red arrows). Each form of glycolytic process has as parts (black arrows) specific Molecular Functions that define it and distinguish it from other forms of glycolysis. Core glycolysis and four other terms are shown; a complete set of process terms with the is_a relationships for each is given in Supplementary Table S1.

Candidate Homo sapiens genes, from OCR of the figure and alias matching: WDTC1
